NCAN (neurocan)
Signalling relations curated in SPIKE. Organism: Homo sapiens.

- Interacts with: PTN (IP) [PMID 16713569]